EOMES: pathway-derived functional interactions
Reactome functional interaction network. Organism: Homo sapiens.

EOMES acts on and is inhibited (-) by [activation, inhibition] NANOG, POU5F1, SOX2.
EOMES is acted on by [expression control] CTBP2, EP300, SUZ12, TCF12.
EOMES is functionally linked, without direction, to [same complex, same reaction, shared input] MIXL1.
EOMES is functionally linked, without direction, to [same complex, shared input] CTNNB1, FOXA2, FOXH1, GATA4, GATA6, KAT2A, SMAD2, SMAD3, SMAD4, TBPL2, TBXT, TCF7L2, TRIM33, WDR5.
EOMES is functionally linked, without direction, to [same reaction] BMP4, FGFR1.